Drug: Hohaito
KEGG drug D09044

## Properties
* Component: Ophiopogon tuber, Schisandra fruit, Cinnamon bark, Jujube, Oryzae semen, Mulberry bark, Tussilago farfara flower bud, Ginger

## Efficacy
* Anti-inflammatory, Antitussive

## Classification
* Risk category of Japanese OTC drugs > Second-class OTC drugs > TCM formulas > Hohaito
* Traditional Chinese Medicine in Japan > Formulas > Formulas for dampness > Cough suppressant and expectorant formulas

## Cross-references
* PubChem: 96025726
